Organism: Shewanella sp. (strain MR-7)

Sub-pathway: N-acetyl-alpha-D-glucosamine 1-phosphate from alpha-D-glucosamine 6-phosphate (route II)
Step 2 of 2: Bifunctional protein GlmU, gene glmU (Shewmr7_4015), UniProt Q0HPG3, EC 2.7.7.23, 2.3.1.157
  alpha-D-glucosamine 1-phosphate + acetyl-CoA = N-acetyl-alpha-D-glucosamine 1-phosphate + CoA + H(+) [RHEA:13725]
  N-acetyl-alpha-D-glucosamine 1-phosphate + UTP + H(+) = UDP-N-acetyl-alpha-D-glucosamine + diphosphate [RHEA:13509]
  Cofactors: Mg(2+)
  Location: Cytoplasm
  Evidence for the pathway: by sequence model

Sub-pathway: UDP-N-acetyl-alpha-D-glucosamine from N-acetyl-alpha-D-glucosamine 1-phosphate
Step 1 of 1: Bifunctional protein GlmU, gene glmU (Shewmr7_4015), UniProt Q0HPG3, EC 2.7.7.23, 2.3.1.157
  alpha-D-glucosamine 1-phosphate + acetyl-CoA = N-acetyl-alpha-D-glucosamine 1-phosphate + CoA + H(+) [RHEA:13725]
  N-acetyl-alpha-D-glucosamine 1-phosphate + UTP + H(+) = UDP-N-acetyl-alpha-D-glucosamine + diphosphate [RHEA:13509]
  Cofactors: Mg(2+)
  Location: Cytoplasm
  Function: Catalyzes the last two sequential reactions in the de novo biosynthetic pathway for UDP-N-acetylglucosamine (UDP-GlcNAc). The C-terminal domain catalyzes the transfer of acetyl group from acetyl coenzyme A to glucosamine-1-phosphate (GlcN-1-P) to produce N-acetylglucosamine-1-phosphate (GlcNAc-1-P), which is converted into UDP-GlcNAc by the transfer of uridine 5-monophosphate (from uridine 5-triphosphate), a reaction catalyzed by the N-terminal domain.
  Evidence for the pathway: by sequence model

Pathway: UDP-N-acetyl-alpha-D-glucosamine biosynthesis (nucleotide-sugar biosynthesis) in Shewanella sp. (strain MR-7).
